Pathway figure: The muscarinic acetylcholine receptor subtypes M1–M5
Paper: Allosteric modulation of the M1 muscarinic acetylcholine receptor: improving cognition and a potential treatment for schizophrenia and Alzheimer′s disease. Bruce J. Melancon, et al. Drug Discov Today. ;18(0):10.1016/j.drudis.2013.09.005. PMC3876030, F2
Possible Mus musculus genes, matched automatically to the figure's text: ac, Gda, App

Caption: Schematic illustration of the muscarinic acetylcholine receptor subtypes M1–M5. The seven transmembrane domains of the family A G-protein-coupled receptors (GPCRs) are highlighted in blue. The orthosteric binding site is indicated in red. A putative allosteric site is illustrated in green and not indicative of a singular or unique site. The downstream effectors indicate M1signaling related to the (a) amyloidogenic precursor protein (APP) and subsequent secretase activity to generate soluble amyloidogenic precursor protein alpha (sAPPα), soluble amyloidogenic precursor protein beta (sAPPβ) and Aβ. (b) NMDAR through the CAKβ and SFK pathway. Abbreviations: AC, adenylyl cyclase; ATP, adenosine triphosphate; cAMP, cyclic adenosine monophosphate; ERK1/2, extracellular signal-regulated kinase; IP3, inositol triphosphate; PKC, protein kinase C; PLC, phospholipase C, CAKβ, cell adhesion kinase β; SFK, Src family kinases.
